22 reactions in ModelSEED biochemistry, ordered through shared intermediates.

1. ATP + Acetate <=> ADP + Acetylphosphate
  ATP:acetate phosphotransferase, rxn00225; EC 2.7.2.1, 2.7.2.15; dG'0 3.2 +/- 0.4 kcal/mol (openTECR)
2. Phosphate + Acetyl-CoA <=> CoA + Acetylphosphate
  acetyl-CoA:phosphate acetyltransferase, rxn00173; EC 2.3.1.8; dG'0 2.9 +/- 0.2 kcal/mol (openTECR)
3. NAD + Ethanol <=> NADH + H+ + Acetaldehyde
  ethanol:NAD+ oxidoreductase, rxn00543; EC 1.1.1.1, 1.1.1.71; dG'0 4.6 +/- 2.1 kcal/mol (openTECR)
4. NAD + CoA + Acetaldehyde <=> NADH + Acetyl-CoA + H+
  acetaldehyde:NAD+ oxidoreductase (CoA-acetylating), rxn00171; EC 1.2.1.10; dG'0 -4.9 +/- 0.6 kcal/mol (openTECR)
5. 2 Acetyl-CoA <=> CoA + Acetoacetyl-CoA
  Acetyl-CoA:acetyl-CoA C-acetyltransferase, rxn00178; EC 2.3.1.9; dG'0 5.7 +/- 0.6 kcal/mol (openTECR)
6. Acetate + Acetoacetyl-CoA <=> Acetyl-CoA + Acetoacetate
  Acetoacetyl-CoA:acetate CoA-transferase, rxn00990; EC 2.8.3.-, 2.8.3.8; dG'0 -1.2 +/- 0.0 kcal/mol (openTECR)
7. Butyryl-CoA + Acetoacetate <=> Butyrate + Acetoacetyl-CoA
  Butanoyl-CoA:acetoacetate CoA-transferase, rxn00994; EC 2.8.3.9; dG'0 2.8 +/- 1.5 kcal/mol (dGPredictor)
8. ATP + Butyrate <=> ADP + Butanoylphosphate
  ATP:butanoate 1-phosphotransferase, rxn01236; EC 2.7.2.7
9. Phosphate + Butyryl-CoA <=> CoA + Butanoylphosphate
  butanoyl-CoA:phosphate butanoyltransferase, rxn00871; EC 2.3.1.19; dG'0 5.0 +/- 0.5 kcal/mol (eQuilibrator)
10. NAD + CoA + Butanal <=> NADH + H+ + Butyryl-CoA
  butanal:NAD+ oxidoreductase (CoA-acylating), rxn00869; EC 1.2.1.10, 1.2.1.57, 1.2.1.87; dG'0 0.0 +/- 0.8 kcal/mol (eQuilibrator)
11. Butyryl-CoA + ETF-Oxidized <=> Crotonyl-CoA + ETF-Reduced
  short-chain acyl-coenzyme A dehydrogenase, rxn19247; EC 1.3.8.1
12. (S)-3-Hydroxybutyryl-CoA <=> H2O + Crotonyl-CoA
  (S)-3-Hydroxybutanoyl-CoA hydro-lyase, rxn02167; EC 4.2.1.-, 4.2.1.17, 4.2.1.55; dG'0 0.8 +/- 0.3 kcal/mol (openTECR)
13. NADP + CoA + Butanal <=> NADPH + H+ + Butyryl-CoA
  butanal:NADP+ oxidoreductase (CoA-acylating), rxn00870; EC 1.2.1.57; dG'0 -0.0 +/- 0.8 kcal/mol (eQuilibrator)
14. NAD + (S)-3-Hydroxybutyryl-CoA <=> NADH + H+ + Acetoacetyl-CoA
  (S)-3-Hydroxybutanoyl-CoA:NAD+ oxidoreductase, rxn01451; EC 1.1.1.211, 1.1.1.35; dG'0 2.1 +/- 1.7 kcal/mol (openTECR)
15. NADH + H+ + Butanal <=> NAD + n-Butanol
  R03544, rxn02527; EC 1.1.1.-; dG'0 -3.7 +/- 0.0 kcal/mol (openTECR)
16. NADPH + H+ + Butanal <=> NADP + n-Butanol
  R03545, rxn02528; EC 1.1.1.-; dG'0 -6.8 +/- 0.6 kcal/mol (eQuilibrator)
17. CoA + Butanal + NAD-P-OR-NOP <=> H+ + Butyryl-CoA + NADH-P-OR-NOP
  butanal:NAD(P)+ oxidoreductase (CoA-acylating), rxn19244; EC 1.2.1.57
18. CoA + Pyruvate + Oxidized-ferredoxins <=> CO2 + Acetyl-CoA + H+ + Reduced-ferredoxins
  pyruvate oxidoreductase, rxn20651; EC 1.2.7.1
19. CoA => 2 Acetyl-CoA
  unnamed reaction, rxn43338
20. Acetate => Acetyl-CoA + Acetoacetate
  unnamed reaction, rxn44633
21. H+ + Acetoacetate => CO2 + Acetone
  Acetoacetate carboxy-lyase (acetone-forming), rxn00995; EC 4.1.1.4; dG'0 -7.8 +/- 1.1 kcal/mol (Group contribution)
22. CoA + Pyruvate + 2 Oxidized-ferredoxins <=> CO2 + Acetyl-CoA + H+ + 2 Reduced-ferredoxins
  unnamed reaction, rxn45876

Name of this MetaCyc pathway: superpathway of Clostridium acetobutylicum acidogenic and solventogenic fermentation
Classes: Fermentation of Pyruvate; ; Generation of Precursor Metabolite and Energy
Contains: acetaldehyde biosynthesis I; acetate and ATP formation from acetyl-CoA I; acetoacetate degradation (to acetyl CoA); ethanol degradation I; pyruvate fermentation to acetate I; pyruvate fermentation to acetate VII; pyruvate fermentation to acetone; pyruvate fermentation to butanoate; pyruvate fermentation to butanol I; pyruvate fermentation to ethanol III; superpathway of Clostridium acetobutylicum acidogenic fermentation; superpathway of Clostridium acetobutylicum solventogenic fermentation